Pathway figure: Mitotic and DNA Damage Response Proteins: Maintaining the Genome Stability and Working for the Common Good
Paper: Mitotic and DNA Damage Response Proteins: Maintaining the Genome Stability and Working for the Common Good. Fernando Luna-Maldonado, et al. Front Cell Dev Biol. 2021;9:700162. PMC8710681, F3
Text mining of the figure suggests these Homo sapiens genes: ATM, XPA, BUB1, MDM2

Caption: Mitotic proteins and their role in the DNA damage response (DDR). (A) In DSBs by ionizing radiation, ATM phosphorylates the histone variant H2AX (Ser139) and the BUB1 kinase (Ser314). This phosphorylation promotes the colocalization of BUB1 with the foci of the γ-H2AX, also of interacting with the DNA damage protein, 53BP1, associated with the NHEJ repair pathway. Further, BUB1 phosphorylates the H2A (Thr120), favoring the localization of SHUGOSHIN to the centromeres and activating the SAC (this last step is mitotic-dependent). (B) In response to DNA damage caused by UV-light or doxorubicin, BUBR1 can colocalize with PARP-1. Besides, in cells with low levels of BUBR1, PARP-1 cleavage is facilitated. However, it is unknown how BUBR1 could regulate PARP-1 and the DDR response. (C) Overexpression of MAD1 prevents the localization of MDM2 and promotes the degradation of p53 in the presence of DNA damage. Furthermore, p53 can regulate the expression of MAD1. However, it is not clear if this regulation on MAD1 inhibits its activity or represses it. (D) MAD2 interacts with XPD (a subunit of the transcription factor TFIIH), inhibiting the binding of XPA with XPD. This causes a decrease in the repair efficiency and increases sensitivity to drugs that damage DNA, e.g., cisplatin. (E) In response to DNA damage, MPS1 phosphorylates CHK2 (Thr68), promoting its activation, which in turn phosphorylates MPS1 (Thr288), promoting its stabilization and activating the G2/M checkpoint. MPS1 phosphorylates MDM2 (Thr4, Thr305, and Ser307), increasing the activity of MDM2 on histone H2B. It has been proposed that the ubiquitination of histone H2B participates in response to DNA damage by oxidative stress. MPS1 also binds to p53 and phosphorylates it at Thr8. This phosphorylation increases the stability of p53. This phenomenon has been proposed to be important in response to antimicrotubule drugs. (F) AURORA B interacts and phosphorylates p53 and promotes MDM2 ubiquitination and its degradation. The AURORA B expression reduces the transcription of p53 targets like p21 and BAX. AURORA B phosphorylated the residues: Serine 183, 215, and 269, Threonine 211 and 284; however, the relevance of each residue on p53 is unclear. Note: Created with BioRender.com.
